NanR regulon
Edwardsiella tarda EIB202, RegPrecise 3

Biological process: Sialic acid utilization
Effector: N-acetylneuraminic acid
Regulator family: GntR/Others
Regulator locus tag: ETAE_1380
Regulog: NanR - Enterobacteriales
Regulator type: Transcription factor
Regulation mode: repressor (activator)
Size: 4 genes in 1 operons
Method: comparative genomics reconstruction; positions are relative to the first gene's start codon

Regulated operons:
- nanA-nanT-nanK-yhcH. Site: CTGGTATAACAGGTATACAGGTA at -85 (score 8). Genes: nanA (ETAE_1381): N-acetylneuraminate lyase (EC 4.1.3.3); nanT (ETAE_1382): Sialic acid transporter (permease) NanT; nanK (ETAE_1383): N-acetylmannosamine kinase (EC 2.7.1.60); yhcH (ETAE_1384): Uncharacterized protein yhcH.
